MNXR198891: L-aspartate : fumarate oxidoreductase (deaminating)

Reaction: L-aspartate (MNXM1364497) + fumarate (MNXM737340) = iminosuccinate (MNXM1370456) + succinate (MNXM25)
Mass and charge balanced.
Compounds:
- L-aspartate (MNXM1364497; chebi:29991), C4H6NO4, charge -1, SMILES [NH3+][C@@H](CC(=O)[O-])C(=O)[O-]
- fumarate (MNXM737340; chebi:29806), C4H2O4, charge -2, SMILES O=C([O-])/C=C/C(=O)[O-]
- iminosuccinate (MNXM1370456; chebi:77875), C4H4NO4, charge -1, SMILES [NH2+]=C(CC(=O)[O-])C(=O)[O-]
- succinate (MNXM25; chebi:30031), C4H4O4, charge -2, SMILES O=C([O-])CCC(=O)[O-]
EC numbers: 1.5.98

The same reaction in each source database:
- MetaCyc RXN-9772 (L-aspartate : fumarate oxidoreductase (deaminating)): L-aspartate + fumarate => H+ + 2-iminosuccinate + succinate
- Rhea 30043: fumarate + L-aspartate = iminosuccinate + succinate
